EC 4.3.3.2: strictosidine synthase (BRENDA) (part 2 of 3)

Bernhardt, P.; McCoy, E.; OConnor, S.E. Rapid identification of enzyme variants for reengineered alkaloid biosynthesis in periwinkle (2007), Chem. Biol., 14, 888-897.
Organisms: Catharanthus roseus
Natural substrates and products: 3-alpha(S)-strictosidine + H2O -> tryptamine + secologanin
Substrates and products: (2R)-tryptophanol + H2O -> ? (substrate for discovery of active mutants); (2S)-tryptophanol + H2O -> ? (substrate for discovery of active mutants); 5-bromotryptamine + H2O -> ? (substrate for discovery of active mutants); 5-chlorotryptamine + H2O -> ? (substrate for discovery of active mutants); 5-methyltryptamine + H2O -> ? (substrate for discovery of active mutants); D-tryptophan + H2O -> ? (substrate for discovery of active mutants); D-tryptophan methyl ester + H2O -> ? (substrate for discovery of active mutants); L-tryptophan + H2O -> ? (substrate for discovery of active mutants)
KM: 0.0014 mM for tryptamine (wild-type strictosidine synthase expressed in yeast); 0.37 mM for 5-methyltryptamine (mutant V214M); 0.42 mM for tryptamine (mutant V214M); 0.44 mM for tryptamine (mutant E315A); 0.62 mM for tryptamine (mutant F232L); 0.94 mM for (2'R)-tryptophanol (mutant F232L)
kcat: 1.3 s-1 for tryptamine (wild-type strictosidine synthase expressed in yeast)
Variants: in a rational redesign approach all 20 naturally occuring amino acids at selected residues in the tryptamine-binding pocket are probed
Molecular weight: 37000 Da (determined by SDS-PAGE)
pH optimum: 7 (activity assay)
Cloning: subcloned into the pGEM-T Easy vector, excised and ligated into pGAL-MF to obtain pSTSMF-FLAG for expression in Saccharomyces cerevisiae, and into pET28a+ to obtain pSTSMF-HIS for expression in Escherichia coli
Application: biotechnology (modulating the substrate specificity of strictosidine synthase is a critical step toward indole alkaloid pathway engineering to yield nonnatural alkaloids)
Names used: strictosidine synthase; STS

Loris, E.A.; Panjikar, S.; Ruppert, M.; Barleben, L.; Unger, M.; Schuebel, H.; Stoeckigt, J. Structure-based engineering of strictosidine synthase: auxiliary for alkaloid libraries (2007), Chem. Biol., 14, 979-985.
Organisms: Rauvolfia serpentina
Natural substrates and products: 3-alpha(S)-strictosidine + H2O -> tryptamine + secologanin
Substrates and products: 5-fluoro-tryptamine + H2O -> ?; 5-hydroxy-tryptamine + H2O -> ?; 5-methoxy-tryptamine + H2O -> ?; 5-methyl-tryptamine + H2O -> ?; 6-fluoro-tryptamine + H2O -> ?; 6-methoxy-tryptamine + H2O -> ?; 6-methyl-tryptamine + H2O -> ?
KM: 0.072 mM for tryptamine (wild-type enzyme); 0.136 mM for 6-fluoro-tryptamine (wild-type enzyme); 0.219 mM for tryptamine (mutant V208A); 0.259 mM for 5-fluoro-tryptamine (wild-type enzyme); 0.281 mM for 5-methyl-tryptamine (mutant V208A); 0.307 mM for 6-methoxy-tryptamine (mutant V208A); 0.356 mM for 6-fluoro-tryptamine (mutant V208A); 0.393 mM for 6-methyl-tryptamine (wild-type enzyme); 0.762 mM for 6-methyl-tryptamine (mutant V208A); 0.844 mM for 5-hydroxy-tryptamine (mutant V208A); 0.962 mM for 6-methoxy-tryptamine (wild-type enzyme); 1.302 mM for 5-fluoro-tryptamine (mutant V208A); 2.255 mM for 5-hydroxy-tryptamine (wild-type enzyme); 3.592 mM for 5-methoxy-tryptamine (mutant V208A)
kcat: 0.025 s-1 for 5-hydroxy-tryptamine (wild-type enzyme); 0.03-0.55 s-1 for 5-methyl-tryptamine (mutant V208A); 0.057-0.65 s-1 for tryptamine (wild-type enzyme); 0.057-0.65 s-1 for 6-methyl-tryptamine (mutant V208A); 0.21 s-1 for 5-methoxy-tryptamine (mutant V208A); 0.52 s-1 for 6-fluoro-tryptamine (mutant V208A); 0.64 s-1 for tryptamine (mutant V208A); 0.97 s-1 for 6-methoxy-tryptamine (mutant V208A); 0.99 s-1 for 5-hydroxy-tryptamine (mutant V208A); 2.32 s-1 for 6-methyl-tryptamine (wild-type enzyme); 3.4 s-1 for 5-fluoro-tryptamine (wild-type enzyme); 3.8 s-1 for 5-fluoro-tryptamine (mutant V208A); 5.32 s-1 for 6-methoxy-tryptamine (wild-type enzyme); 6.56 s-1 for 5-methyl-tryptamine (mutant V208A); 10.65 s-1 for tryptamine (wild-type enzyme); 10.95 s-1 for 6-methyl-tryptamine (mutant V208A); 13.63 s-1 for 6-fluoro-tryptamine (mutant V208A); 16.66 s-1 for 6-methoxy-tryptamine (mutant V208A); 16.9 s-1 for 6-fluoro-tryptamine (wild-type enzyme); 18.12 s-1 for 5-hydroxy-tryptamine (mutant V208A); 21.24 s-1 for 5-fluoro-tryptamine (mutant V208A); 23.37 s-1 for 6-fluoro-tryptamine (wild-type enzyme); 37.46 s-1 for 5-fluoro-tryptamine (wild-type enzyme); 54.09 s-1 for tryptamine (mutant V208A); 79.66 s-1 for 5-methoxy-tryptamine (mutant V208A); 562.1 s-1 for 5-hydroxy-tryptamine (wild-type enzyme)
Variants: V208A (Val208 plays a critical role in substrate recognition at the indole moiety of strictosidine)
Crystal structure: the crystal structure of STR1 in complex with strictosidine is solved at a resolution of 3.0 A
Names used: STR1; strictosidine synthase

Maresh, J.J.; Giddings, L.A.; Friedrich, A.; Loris, E.A.; Panjikar, S.; Trout, B.L.; Stoeckigt, J.; Peters, B.; OConnor, S.E. Strictosidine synthase: mechanism of a Pictet-Spengler catalyzing enzyme (2008), J. Am. Chem. Soc., 130, 710-723.
Organisms: Catharanthus roseus, Rauvolfia serpentina
Protein: STR1 (P68175) [Rauvolfia serpentina]
Natural substrates and products: 3-alpha(S)-strictosidine + H2O -> tryptamine + secologanin [Catharanthus roseus, Rauvolfia serpentina]
Inhibitors (-): 3-[(tert-butoxycarbonyl)amino]propyl (3R,4S)-3-ethenyl-2-(beta-D-glucopyranosyloxy)-4-(2-oxoethyl)-3,4-dihydro-2H-pyran-5-carboxylate [Catharanthus roseus]
IC50: 0.000003 mM for 3-[(tert-butoxycarbonyl)amino]propyl (3R,4S)-3-ethenyl-2-(beta-D-glucopyranosyloxy)-4-(2-oxoethyl)-3,4-dihydro-2H-pyran-5-carboxylate [Catharanthus roseus]
pH optimum: 7 (activity assay) [Catharanthus roseus, Rauvolfia serpentina]
Temperature optimum: 30 °C (activity assay) [Catharanthus roseus, Rauvolfia serpentina]
Crystal structure: cocrystallized with inhibitor 6, the complete data are collected to 3.0 A resolution [Rauvolfia serpentina]
Cloning: for expression in Escherichia coli [Rauvolfia serpentina]
Names used: strictosidine synthase [Catharanthus roseus, Rauvolfia serpentina]

Sohani, M.M.; Schenk, P.M.; Schultz, C.J.; Schmidt, O. Phylogenetic and transcriptional analysis of a strictosidine synthase-like gene family in Arabidopsis thaliana reveals involvement in plant defence responses (2009), Plant Biol., 11, 105-117.
Organisms: Arabidopsis thaliana
Protein: SSL5 (Q9CAZ7), SSL7 (Q9SD04), SSL6 (Q9SD05), SSL4 (Q9SD07) (ecotype Columbia-0, gene SSL4 or At3g51420; ecotype Columbia-0, gene SSL5 or At3g51430; SSL5 (Q9CAZ7): gene SSL5 or YSL2, At3g51430; ecotype Columbia-0, gene SSL5; SSL7 (Q9SD04): gene SSL7, At3g51450; ecotype Columbia-0, gene SSL7; SSL6 (Q9SD05): gene SSL6, At3g51440; ecotype Columbia-0, gene SSL6; SSL4 (Q9SD07): gene SSL4, At3g51420; ecotype Columbia-0, gene SSL4)
Activators (+): gene SSL5 is induced to various degrees by plant defence signalling compounds, such as salicylic acid, methyl jasmonate and ethylene, as well as by wounding and exposure to the plant pathogens Alternaria brassicicola and cucumber mosaic virus, overview; gene SSL6 is induced to various degrees by plant defence signalling compounds, such as salicylic acid, methyl jasmonate and ethylene, as well as by wounding and exposure to the plant pathogens Alternaria brassicicola and cucumber mosaic virus, overview; the AtSSL4 gene is constitutively expressed and not significantly induced by any treatment, e.g. no induction by salicylic acid, methyl jasmonate and ethylene, as well as by wounding and exposure to the plant pathogens Alternaria brassicicola and cucumber mosaic virus; the AtSSL4 gene is constitutively expressed and not significantly induced by any treatment, while the other three AtSSL genes are induced to various degrees by plant defence signalling compounds, such as salicylic acid, methyl jasmonate and ethylene, as well as by wounding and exposure to the plant pathogens Alternaria brassicicola and cucumber mosaic virus; the gene SSL4 is constitutively expressed and not significantly induced by any treatment, e.g. with plant defence signalling compounds, such as salicylic acid, methyl jasmonate and ethylene, or by wounding and exposure to the plant pathogens Alternaria brassicicola and cucumber mosaic virus
Source tissue: gene SSL5 is induced to various degrees by plant defence signalling compounds, such as salicylic acid, methyl jasmonate and ethylene, as well as by wounding and exposure to the plant pathogens Alternaria brassicicola and cucumber mosaic virus, overview; gene SSL6 is induced to various degrees by plant defence signalling compounds, such as salicylic acid, methyl jasmonate and ethylene, as well as by wounding and exposure to the plant pathogens Alternaria brassicicola and cucumber mosaic virus, overview; the gene SSL4 is constitutively expressed and not significantly induced by any treatment, e.g. with plant defence signalling compounds, such as salicylic acid, methyl jasmonate and ethylene, or by wounding and exposure to the plant pathogens Alternaria brassicicola and cucumber mosaic virus
Cloning: the four genes SSL4, SSL5, SSL6, and SSL7 are arranged in tandem on chromosome 3, expression analysis, phylogenetic analysis, putative cis-acting DNA elements in the 5'-flanking regions of the four SSL genes, expression and transcription profiling, overview
Names used: SSL; strictosidine synthase-like protein

Stoeckigt, J.; Barleben, L.; Panjikar, S.; Loris, E.A. 3D-Structure and function of strictosidine synthase - the key enzyme of monoterpenoid indole alkaloid biosynthesis (2008), Plant Physiol. Biochem., 46, 340-355.
Organisms: Catharanthus roseus, Rauvolfia serpentina
Protein: STR1 (P18417) [Catharanthus roseus]; STR1 (P68175) [Rauvolfia serpentina]
Reaction and mechanism: 3-alpha(S)-strictosidine + H2O = tryptamine + secologanin (catalytic reaction mechanism) [Rauvolfia serpentina]
Natural substrates and products: tryptamine + secologanin -> 3-alpha(S)-strictosidine + H2O (the strictosidine synthase plays a central role in the biosynthesis of all structural types of monoterpenoid indole alkaloids, overview) [Rauvolfia serpentina, Catharanthus roseus]
Substrates and products: 3-(2-aminoethyl)-benzothiophene + secologanin -> ? + H2O [Catharanthus roseus]; 3-[(tert-butoxycarbonyl)amino]propyl (2S,3R,4S)-3-ethenyl-2-(beta-D-glucopyranosyloxy)-4-(2-oxoethyl)-3,4-dihydro-2H-pyran-5-carboxylate + secologanin -> ? + H2O (competitive to strictosidine) [Rauvolfia serpentina]; 4-fluorotryptamine + secologanin -> 4-fluoro-3-alpha(S)-strictosidine + H2O [Catharanthus roseus]; 4-methyltryptamine + secologanin -> 4-methyl-3-alpha(S)-strictosidine + H2O [Catharanthus roseus]; 5,6-dihydroxytryptamine + secologanin -> ? + H2O [Rauvolfia serpentina]; 5-fluorotryptamine + secologanin -> 5-fluoro-3-alpha(S)-strictosidine + H2O [Rauvolfia serpentina, Catharanthus roseus]; 6-fluorotryptamine + secologanin -> 6-fluoro-3-alpha(S)-strictosidine + H2O [Rauvolfia serpentina, Catharanthus roseus]; 6-methoxyltryptamine + secologanin -> 6-methoxy-3-alpha(S)-strictosidine + H2O [Rauvolfia serpentina]; 6-methyltryptamine + secologanin -> 6-methyl-3-alpha(S)-strictosidine + H2O [Rauvolfia serpentina, Catharanthus roseus]; 7-fluorotryptamine + secologanin -> 7-fluoro-3-alpha(S)-strictosidine + H2O [Catharanthus roseus]; 7-methyltryptamine + secologanin -> 7-methyl-3-alpha(S)-strictosidine + H2O [Rauvolfia serpentina, Catharanthus roseus]; but-3-yn-1-yl (2S,3R,4S)-3-ethenyl-2-(beta-D-glucopyranosyloxy)-4-(2-oxoethyl)-3,4-dihydro-2H-pyran-5-carboxylate + secologanin -> ? + H2O (competitive to strictosidine) [Rauvolfia serpentina]; substrate specificity, e.g. with tryptamine derivatives, overview. No activity with 2-pyrrole-3-ethylamine, phenylethylamine, tyramine, homoveratrylamine, N-acetyl-5-hydroxytryptamine, N-methyltryptamine, 3-methylamine indole, 3-propylamine indole, 2-methyltryptamine, 2-ethyltryptamine, 5,6-dihydroxytryptamine, 5,7-dimethoxytryptamine, histamine, dopamine, 5-methyltryptamine, 6-methyltryptamine, and 5-methoxytryptamine, overview [Catharanthus roseus]; substrate specificity, e.g. with tryptamine derivatives, overview. No activity with N-acetyl-5-hydroxytryptamine, N-methyltryptamine, N-omega-methyltryptamine, 2-methyl,5-hydroxytryptamine, 3-methylamine indole, 3-propylamine indole, 2-methyltryptamine, 2-ethyltryptamine, 5,7-dimethoxytryptamine, phenylalanine, histamine, dopamine, 5-methyltryptamine, 5-methoxytryptamine, 4,5-dimethyltryptamine, and 4-methyl-5-methoxytryptamine, and with secologanic acid, tarennoside, 18-n-butylsecologanin, and 18-tert-butylsecologanin, overview. Dihydrosecologanin and secologanin acid ethyl ester are poor substrates [Rauvolfia serpentina]; prop-2-yn-1-yl (2S,3R,4S)-3-ethenyl-2-(beta-D-glucopyranosyloxy)-4-(2-oxoethyl)-3,4-dihydro-2H-pyran-5-carboxylate + secologanin -> ? + H2O (competitive to strictosidine) [Rauvolfia serpentina]; serotonin + secologanin -> 5-hydroxy-3-alpha(S)-strictosidine + H2O [Rauvolfia serpentina, Catharanthus roseus]; tryptamine + 2'-O-methylsecologanin -> ? + H2O [Rauvolfia serpentina]; tryptamine + 3'-O-methylsecologanin -> ? + H2O [Rauvolfia serpentina]; tryptamine + secologanic acid allyl ester -> ? + H2O [Rauvolfia serpentina]; tryptamine + secologanic acid pentynyl ester -> ? + H2O [Rauvolfia serpentina]; tryptamine + secologanic acid propynyl ester -> ? + H2O [Rauvolfia serpentina]; tryptamine + secologanin -> 3-alpha(S)-strictosidine (the enzyme catalyses the biological Pictete-Spengler reaction of tryptamine and secologanin) [Catharanthus roseus]; tryptamine + secologanin -> 3-alpha(S)-strictosidine (the enzyme catalyses the biological Pictete-Spengler reaction of tryptamine and secologanin. Tryptamine is located at the bottom of the substrate binding pocket, where its primary amine group is connected with residue Glu309 by a hydrogen bond. The main amino acid residues involved in forming the active centre are Tyr105, Trp149, Val167, Met180, Val208, Phe226, Ser269, Met276, His277, His307, Phe308, Glu309, Leu323, and Phe324) [Rauvolfia serpentina]
KM: 0.007 mM for tryptamine [Catharanthus roseus]; 0.072 mM for tryptamine (wild-type enzyme) [Rauvolfia serpentina]; 0.219 mM for tryptamine (mutant V208A) [Rauvolfia serpentina]; 1.036 mM for serotonin (wild-type enzyme) [Rauvolfia serpentina]
kcat: 0.002 s-1 for tryptamine [Catharanthus roseus]; 10.65 s-1 for tryptamine (wild-type enzyme) [Rauvolfia serpentina]; 11.13 s-1 for serotonin (wild-type enzyme) [Rauvolfia serpentina]; 11.31 s-1 for tryptamine (mutant V208A) [Rauvolfia serpentina]
Variants: V208A (the mutant shows altered substrate specificity compared to the wild-type enzyme, e.g. increased activity with tryptamine, overview) [Rauvolfia serpentina]
Subunits: the overall enzyme structure of STR1 represents a beta-propeller comprising 6 blades, which are radially arranged around a central 6fold pseudo-symmetry axis, containing three helices in the STR1 structure. Each propeller blade contains four beta-strands, which form a twisted, antiparallel beta-sheet, important role of covalently bound cysteine residues in the integrity of the substrate binding site and in the enzyme's overall structure, structure analysis, overview [Rauvolfia serpentina]
Names used: STR1 [Rauvolfia serpentina, Catharanthus roseus]

Chen, R.; Liao, Z.H.; Chen, M.; Wang, Q.; Yang, C.X.; Yang, Y.J. Molecular cloning and characterization of the strictosidine synthase gene from Rauwolfia verticillata (2008), Russ. J. Plant Physiol., 55, 670-675.
Organisms: Rauvolfia verticillata
Protein: Q1L6F4
Natural substrates and products: tryptamine + secologanin -> 3-alpha(S)-strictosidine + H2O (the strictosidine synthase catalyzes the condensation of tryptamine and secologanin to form strictosidine, which is the universal precursor for a wide range of pharmaceutical terpenoid indole alkaloids, TIA, e.g. in biosynthesis of reserpine and ajmalicine from the Chinese native TIAs-producing plant, overview)
Substrates and products: tryptamine + secologanin -> 3-alpha(S)-strictosidine + H2O (the unique essential and conserved catalytic residue is Glu309)
Source tissue: flower; fruit; leaf; tissue expression pattern analysis, overview; root; stem
Variants: biotechnology (the enzyme encoding gene is a candidate gene for metabolic engineering of the TIA pathway in Rauwolfia verticillata)
Subunits: x * 38200, about, sequence calculation
Molecular weight: 38200 Da (x * 38200, about, sequence calculation)
pI: 5.19 (sequence calculation)
Cloning: gene RvSTR, DNA and amino acid sequence determination and analysis, sequence comparison and phylogenetic analysis
Names used: str

Yang, L.; Zou, H.; Zhu, H.; Ruppert, M.; Gong, J.; Stoeckigt, J. Improved expression of His(6)-tagged strictosidine synthase cDNA for chemo-enzymatic alkaloid diversification (2010), Chem. Biodivers., 7, 860-870.
Organisms: Rauvolfia serpentina
Protein: STR1 (P68175)
Substrates and products: 7-azatryptamine + secologanin -> 3-alpha(S)-12-azastrictosidine (assay at pH 7.0, 28°C, reaction stopped by adding methanol); tryptamine + secologanin -> 3-alpha(S)-strictosidine + H2O (assay at pH 7.0, 28°C, reaction stopped by adding methanol)
Specific activity: activities between 14.29 nKat/l and 67.15 nKat/l, depending on expression system, increased activity in presence of chaperone pG-Tf2
Function: physiological function (involved in biosynthesis of monoterpenoid indole alkaloids)
Molecular weight: values between 36000 and 41000, dependent on expression system
pH optimum: 7 (assay at)
Temperature optimum: 28 °C (assay at)
Cloning: expression in Escherichia coli, coexpression with chaerone pG-Tf2
Purification: by Ni-NTA affinity chromatography
Names used: STR1; stricotsidine synthase

Lu, Y.; Wang, H.; Wang, W.; Qian, Z.; Li, L.; Wang, J.; Zhou, G.; Kai, G. Molecular characterization and expression analysis of a new cDNA encoding strictosidine synthase from Ophiorrhiza japonica (2009), Mol. Biol. Rep., 36, 1845-1852.
Organisms: Ophiorrhiza japonica
Expression: high expression in flower, moderate expression in leaf and root, low expression in stem; up-regulated (induced expression under plant defense signals such as methyl jasmonate and salicylic acid)
Source tissue: flower; leaf; root; stem
Names used: OjSTR; str; strictosidine synthase

Stockigt, J.; Hammes, B.; Ruppert, M. Construction and expression of a dual vector for chemo-enzymatic synthesis of plant indole alkaloids in Escherichia coli (2010), Nat. Prod. Res., 24, 759-766.
Organisms: Rauvolfia serpentina
Cloning: expression in Escherichia coli M15 cells, functional co-expression with strictosidine glucosidase
Names used: STR1; strictosidine synthase

Bernhardt, P.; OConnor, S.E. Synthesis and biochemical evaluation of des-vinyl secologanin aglycones with alternate stereochemistry (2009), Tetrahedron Lett., 50, 7118-7120.
Organisms: Rauvolfia serpentina
Protein: STR1 (P68175)
Substrates and products: methyl (2R,4S)-2-(2-methylpropoxy)-4-(2-oxoethyl)-3,4-dihydro-2H-pyran-5-carboxylate + tryptamine -> methyl (2R,4S)-2-(2-methylpropoxy)-4-[(1S)-2,3,4,9-tetrahydro-1H-beta-carbolin-1-ylmethyl]-3,4-dihydro-2H-pyran-5-carboxylate + H2O (cis- and trans-isomers are equally well accepted as substrates); methyl (2R,4S)-2-(cyclohexyloxy)-4-(2-oxoethyl)-3,4-dihydro-2H-pyran-5-carboxylate + tryptamine -> methyl (2R,4S)-2-(cyclohexyloxy)-4-[(1S)-2,3,4,9-tetrahydro-1H-beta-carbolin-1-ylmethyl]-3,4-dihydro-2H-pyran-5-carboxylate + H2O (significant preference for the trans-isomer); methyl (2R,4S)-2-ethoxy-4-(2-oxoethyl)-3,4-dihydro-2H-pyran-5-carboxylate + tryptamine -> methyl (2R,4S)-2-ethoxy-4-[(1S)-2,3,4,9-tetrahydro-1H-beta-carbolin-1-ylmethyl]-3,4-dihydro-2H-pyran-5-carboxylate + H2O (cis- and trans-isomers are equally well accepted as substrates); methyl (2R,4S)-2-tert-butoxy-4-(2-oxoethyl)-3,4-dihydro-2H-pyran-5-carboxylate + tryptamine -> methyl (2R,4S)-2-tert-butoxy-4-[(1S)-2,3,4,9-tetrahydro-1H-beta-carbolin-1-ylmethyl]-3,4-dihydro-2H-pyran-5-carboxylate + H2O (cis- and trans-isomers are equally well accepted as substrates); methyl (2S,4S)-2-(2-methylpropoxy)-4-(2-oxoethyl)-3,4-dihydro-2H-pyran-5-carboxylate + tryptamine -> methyl (2S,4S)-2-(2-methylpropoxy)-4-[(1S)-2,3,4,9-tetrahydro-1H-beta-carbolin-1-ylmethyl]-3,4-dihydro-2H-pyran-5-carboxylate + H2O (cis- and trans-isomers are equally well accepted as substrates); methyl (2S,4S)-2-ethoxy-4-(2-oxoethyl)-3,4-dihydro-2H-pyran-5-carboxylate + tryptamine -> methyl (2S,4S)-2-ethoxy-4-[(1S)-2,3,4,9-tetrahydro-1H-beta-carbolin-1-ylmethyl]-3,4-dihydro-2H-pyran-5-carboxylate + H2O (cis- and trans-isomers are equally well accepted as substrates); methyl (2S,4S)-2-tert-butoxy-4-(2-oxoethyl)-3,4-dihydro-2H-pyran-5-carboxylate + tryptamine -> methyl (2S,4S)-2-tert-butoxy-4-[(1S)-2,3,4,9-tetrahydro-1H-beta-carbolin-1-ylmethyl]-3,4-dihydro-2H-pyran-5-carboxylate + H2O (cis- and trans-isomers are equally well accepted as substrates); secologanin + tryptamine -> 3-alpha(S)-strictosidine + H2O
Names used: strictosidine synthase

Guirimand, G.; Courdavault, V.; Lanoue, A.; Mahroug, S.; Guihur, A.; Blanc, N.; Giglioli-Guivarch, N.; St-Pierre, B.; Burlat, V. Strictosidine activation in Apocynaceae: Towards a nuclear time bomb? (2010), BMC Plant Biol., 10, 182.
Organisms: Catharanthus roseus
Localisation: vacuole
Source tissue: epidermis (of aerial organs. Coexpression of strictosidine synthase and strictosidine beta-D-glucosidase in the epidermal first barrier); no expression in laticifer-idioblast CrD4H-expressing cells

Kusari, S.; Zuehlke, S.; Spiteller, M. Effect of artificial reconstitution of the interaction between the plant Camptotheca acuminata and the fungal endophyte Fusarium solani on camptothecin biosynthesis (2011), J. Nat. Prod., 74, 764-775.
Organisms: Camptotheca acuminata
Substrates and products: tryptamine + secologanin -> 3-alpha(S)-strictosidine
Application: synthesis (decreased production of campothecin on subculturing due to a cross-species biosynthetic pathway is where the endophyte Fusarium solani utilizes indigenous geraniol 10-hydroxylase, secologanin synthase, and tryptophan decarboxylase to biosynthesize precursors. Fusarium solani requires host Campotheca acuminata strictosidine synthase in order to form strictosidine. Biosynthetic genes of campothecin in the seventh subculture generation of the endophyte reveal random and unpredictable nonsynonymous mutations. These random base substitutions lead to dysfunction at the amino acid level. The controls, Top1 gene and rDNA, remained intact over subculturing)

Yamazaki, M.; Asano, T.; Yamazaki, Y.; Sirikantaramas, S.; Sudo, H.; Saito, K. Biosynthetic system of camptothecin: An anticancer plant product (2010), Pure Appl. Chem., 82, 213-218.
Organisms: Ophiorrhiza pumila
Protein: str (Q94LW9)
Substrates and products: 4-methyltryptamine + secologanin -> ? + H2O (poor substrate); 5-hydroxytryptamine + secologanin -> ? + H2O (poor substrate); 5-methoxytryptamine + secologanin -> ? + H2O (poor substrate); 6-methoxytryptamine + secologanin -> ? + H2O (poor substrate); 7-methyltryptamine + secologanin -> ? + H2O (poor substrate); tryptamine + secologanin -> ? + H2O (poor substrate)
Source tissue: hairy root (hairy root and root, high expression); root (hairy root and root, high expression); stem (high expression)
Variants: C97S (loss of activity); D213E (loss of activity); D213N (loss of activity); E194D (about 30% of wild-type activity); E194V (about 55% of wild-type activity); H306L (loss of activity); H317L (loss of activity); K144L (about 124% of wild-type activity); K200L (loss of activity); K200R (about 90% of wild-type activity); K236L (loss of activity); K236R (loss of activity); N251S (about 115% of wild-type activity); N88S (loss of activity); Y63F (about 50% of wild-type activity); Y63L (about 50% of wild-type activity)
Application: synthesis (production of campothecin in hairy root culture of Ophiorrhiza pumila by infection with Agrobacterium tumefaciens. The culture also produces a high level of anthraquinones besides camptothecin. Camptothecin is present not only in hairy root cells, but excreted out to medium at a substantial amount. Camptothecin content in the medium is increased by the presence of a polystyrene resin that absorbs camptothecin)
Names used: str

Fischereder, E.; Pressnitz, D.; Kroutil, W.; Lutz, S. Engineering strictosidine synthase: rational design of a small, focused circular permutation library of the beta-propeller fold enzyme (2014), Bioorg. Med. Chem., 22, 5633-5637.
Organisms: Rauvolfia serpentina
Natural substrates and products: tryptamine + secologanin -> 3-alpha(S)-strictosidine + H2O (the enzyme is as amine lyases and catalyzes a PictetSpengler-type condensation between tryptamine and the aldehyde secologanin which leads to the formation of (S)-strictosidine)
Substrates and products: tryptamine + secologanin -> 3-alpha(S)-strictosidine + H2O
Function: evolution (strictosidine synthases belong to the beta-propeller fold family characterized by an all-beta architecture with four to eight blades, each consisting of four antiparallel beta-sheets, arranged around a pseudo symmetry axis); the six bladed beta-propeller protein has two regions which cover the enzyme active site. The observed activity changes suggest important roles of both regions in protein folding, stability and catalysis; physiological function (strictosidine synthases catalyze the formation of strictosidine, a key intermediate in the biosynthesis of a large variety of monoterpenoid indole alkaloids)
Variants: construction of a STR tandem gene sequence, that serves as template for the preparation of circular permutated STR variants is assembled in pET17b using a truncated version of the STR gene, the N-terminal 28 amino acid residues in STR which constitutes the native signal sequence, as well as the unstructured 11 amino acids at the C-terminus are deleted, leaving a 915-nucleotide truncated version of STR, several truncated variants all show reduced activity compared to the wild-type enzyme, overview
Subunits: the enzyme is a six bladed beta-propeller protein
Cloning: STR gene, expresssion of wild-type enzyme and mutant constructs in Escherichia coli strain BL21(DE3)pLysS
Names used: str

Vera-Reyes, I.; Huerta-Heredia, A.A.; Ponce-Noyola, T.; Flores-Sanchez, I.J.; Esparza-Garcia, F.; Cerda-Garcia-Rojas, C.M.; Trejo-Tapia, G.; Ramos-Valdivia, A.C. Strictosidine-related enzymes involved in the alkaloid biosynthesis of Uncaria tomentosa root cultures grown under oxidative stress (2013), Biotechnol. Prog., 29, 621-630.
Organisms: Uncaria tomentosa
Natural substrates and products: tryptamine + secologanin -> 3-alpha(S)-strictosidine + H2O
Substrates and products: N-omega-methyltryptamine + secologanin -> dolichantoside + H2O
Function: metabolism (the enzyme is involved in biosynthesis of 3-alpha(S)-strictosidine, a glycosylated indole alkaloid and central precursor of the entire monoterpenoid indole alkaloid biosynthesis, from tryptamine and secologanin and of dolichantoside from N-omega-methyltryptamine and secologanin); physiological function (the enzyme is involved in biosynthesis of 3-alpha(S)-strictosidine, a glycosylated indole alkaloid and central precursor of the entire monoterpenoid indole alkaloid biosynthesis, from tryptamine and secologanin and of dolichantoside from N-omega-methyltryptamine and secologanin. Alkaloid production is associated to the antioxidant response induced under oxidative stress)
Expression: up-regulated (enzyme expression is highly induced by oxidative stress, especially by buthionine sulfoximine-jasmonic acid, and also, to a lesser extent, by jasmonic acid and H2O2)
Source tissue: cell culture (line Utr-3a); root
pH optimum: 6.8 (assay at)
Temperature optimum: 35 °C (assay at)
Cloning: gene STR, semiquantitative RT-PCR expression analysis
Names used: str

Verma, P.; Sharma, A.; Khan, S.A.; Shanker, K.; Mathur, A.K. Over-expression of Catharanthus roseus tryptophan decarboxylase and strictosidine synthase in rol gene integrated transgenic cell suspensions of Vinca minor (2015), Protoplasma, 252, 373-381.
Organisms: Catharanthus roseus
Protein: STR1 (P18417)
Function: transgenic Catharantus roseus cultures over-expressing tryptophan decarboxylase and/or strictosidine synthase do not produce higher levels of terpenoid indole alkaloids as compared with the non-transformed control cells
Variants: transgenic Catharantus roseus cultures over-expressing tryptophan decarboxylase and/or strictosidine synthase do not produce higher levels of terpenoid indole alkaloids as compared with the non-transformed control cells
Cloning: functional overexpression of Catharanthus roseus tryptophan decarboxylase and strictosidine synthase in rol gene integrated transgenic hairy root cell suspensions of Vinca minor using sonication-assisted Agrobacterium tumefaciens strain LBA1119 transformation, all the three rol genes, i.e., rol A, rol B, and rol C are used, real-time PCR quantitative expression analysis
Names used: str

Pandey, S.S.; Singh, S.; Babu, C.S.; Shanker, K.; Srivastava, N.K.; Shukla, A.K.; Kalra, A. Fungal endophytes of Catharanthus roseus enhance vindoline content by modulating structural and regulatory genes related to terpenoid indole alkaloid biosynthesis (2016), Sci. Rep., 6, 26583 .
Organisms: Catharanthus roseus
Protein: STR1 (P18417)
Function: metabolism (the enzyme is involved in terpenoid indole alkaloid biosynthetic pathway)
Expression: up-regulated (upregulated in plants inoculated with endophytes)
Names used: str

Cui, L.; Ni, X.; Ji, Q.; Teng, X.; Yang, Y.; Wu, C.; Zekria, D.; Zhang, D.; Kai, G. Co-overexpression of geraniol-10-hydroxylase and strictosidine synthase improves anti-cancer drug camptothecin accumulation in Ophiorrhiza pumila (2015), Sci. Rep., 5, 8227 .
Organisms: Catharanthus roseus
Protein: STR1 (P18417)
Cloning: cooverexpression of geraniol-10-hydroxylase and strictosidine synthase in Ophiorrhiza pumila
Application: drug development (cooverexpression of geraniol-10-hydroxylase and strictosidine synthase improves anti-cancer drug camptothecin accumulation in Ophiorrhiza pumila); pharmacology (cooverexpression of geraniol-10-hydroxylase and strictosidine synthase improves anti-cancer drug camptothecin accumulation in Ophiorrhiza pumila)

Zhu, H.; Kercmar, P.; Wu, F.; Rajendran, C.; Sun, L.; Wang, M.; Stoeckigt, J. Using strictosidine synthase to prepare novel alkaloids (2015), Curr. Med. Chem., 22, 1880-1888 .
Organisms: Rauvolfia serpentina
Protein: STR1 (P68175)
Application: drug development (for modern industrial drug discovery, construction of alkaloid libraries with complex scaffolds and huge backbone diversity is of paramount importance. Strategies are reported that depend on single step strictosidine synthase-catalyzed reaction. Enzyme reengineering combined with chemical methodologies is straightforward to be accessed to produce a bunch of novel alkaloids with great scaffold diversity)
Names used: str

Sharma, A.; Verma, P.; Mathur, A.; Mathur, A.K. Overexpression of tryptophan decarboxylase and strictosidine synthase enhanced terpenoid indole alkaloid pathway activity and antineoplastic vinblastine biosynthesis in Catharanthus roseus (2018), Protoplasma, 255, 1281-1294 .
Organisms: Catharanthus roseus
Protein: STR1 (P18417)
Application: synthesis (overexpression of tryptophan decarboxylase and strictosidine synthase enhances terpenoid indole alkaloid pathway activity and antineoplastic vinblastine biosynthesis in Catharanthus roseus. Vinblastine and vincristine are highly expensive antineoplastic molecules)

Zou, T.; Li, S.; Liu, M.; Wang, T.; Xiao, Q.; Chen, D.; Li, Q.; Liang, Y.; Zhu, J.; Liang, Y.; Deng, Q.; Wang, S.; Zheng, A.; Wang, L.; Li, P. An atypical strictosidine synthase, OsSTRL2, plays key roles in anther development and pollen wall formation in rice (2017), Sci. Rep., 7, 6863 .
Organisms: Oryza sativa
Protein: Os03g0263600 (Q84Q89)
Function: malfunction (knockout of OsSTRL2 in rice causes male sterility); physiological function (the enzyme plays key roles in anther development and pollen wall formation in rice)
Localisation: endoplasmic reticulum
Source tissue: anther (developing anther); microspore; tapetum
Names used: OsSTRL2